EC 1.2.1.10: acetaldehyde dehydrogenase (acetylating)

Other names: acylating acetaldehyde dehydrogenase; aldehyde dehydrogenase (acylating)
Class: Oxidoreductases (EC 1.-.-.-) > Acting on the aldehyde or oxo group of donors (EC 1.2.-.-) > With NAD(+) or NADP(+) as acceptor (EC 1.2.1.-)
Reaction catalysed:
- acetaldehyde + NAD(+) + CoA = acetyl-CoA + NADH + H(+)
Rhea reactions: acetaldehyde + NAD(+) + CoA = acetyl-CoA + NADH + H(+) (RHEA:23288)
Comments:
- Also acts, more slowly, on glycolaldehyde, propanal and butanal.
- In several bacterial species this enzyme forms a bifunctional complex with EC 4.1.3.39.
- The enzymes from the bacteria Burkholderia xenovorans and Thermus thermophilus also perform the reaction of EC 1.2.1.87.
- Involved in the meta-cleavage pathway for the degradation of phenols, methylphenols and catechols.
- NADP(+) can replace NAD(+) but the rate of reaction is much slower.
Cofactors recorded on its proteins: Fe(2+) (3), Zn(2+) (1)
Pathways recorded on its proteins:
- Aromatic compound metabolism; 3-phenylpropanoate degradation (18)
- Amine and polyamine degradation; ethanolamine degradation (2)
- Xenobiotic degradation; polychlorinated biphenyl degradation (1)
- Aromatic compound metabolism; phenol degradation (1)
- Organosulfur degradation; alkanesulfonate degradation (1)

Swiss-Prot proteins (172 in 117 organisms):
- Acidovorax sp. (strain JS42): Ajs_0223 (A1W2K2)
- Albidiferax ferrireducens (strain ATCC BAA-621 / DSM 15236 / T118) (Rhodoferax ferrireducens): Rfer_0455 (Q221U6)
- Alkalilimnicola ehrlichii (strain ATCC BAA-1101 / DSM 17681 / MLHE-1): Mlg_2461 (Q0A5T6)
- Azoarcus olearius: lapF (A1K6L8), mhpF (A1K6Y5)
- Azotobacter vinelandii (strain DJ / ATCC BAA-1303): xylQ (C1DMT1), mhpF (C1DRI9), lapF (C1DN56), Avin_42130 (C1DF11)
- Bacillus cereus (strain 03BB102): BCA_2154 (C1ERL6)
- Bacillus cereus (strain ATCC 10987 / NRS 248): BCE_2156 (Q739I5)
- Bacillus thuringiensis (strain Al Hakam): BALH_1843 (A0RD69)
- Bilophila wadsworthia (strain 3_1_6): adhE (E5Y379)
- Bordetella avium (strain 197N): bphG (Q2KXU8)
- Brevibacillus brevis (strain 47 / JCM 6285 / NBRC 100599): BBR47_29770 (C0ZDU5)
- Burkholderia cenocepacia (strain ATCC BAA-245 / DSM 16553 / LMG 16656 / NCTC 13227 / J2315 / CF5610) (Burkholderia cepacia (strain J2315)): mhpF (B4EK77), BceJ2315_55590 (B4EFI8)
- Burkholderia cepacia (Pseudomonas cepacia): bphG (Q2VLC6)
- Burkholderia lata (strain ATCC 17760 / DSM 23089 / LMG 22485 / NCIMB 9086 / R18194 / 383): Bcep18194_B1187 (Q397R0), Bcep18194_B1458 (Q396N9), Bcep18194_B2960 (Q390P5), Bcep18194_C7645 (Q39LH7)
- Burkholderia pseudomallei (strain 1106a): BURPS1106A_A2455 (A3P826)
- Burkholderia pseudomallei (strain 1710b): mhpF (Q3JK54)
- Burkholderia pseudomallei (strain 668): BURPS668_A2591 (A3NML3)
- Burkholderia pseudomallei (strain K96243): mhpF (Q63JB0)
- Burkholderia thailandensis (strain ATCC 700388 / DSM 13276 / CCUG 48851 / CIP 106301 / E264): mhpF (Q2T7T0)
- Burkholderia vietnamiensis (strain G4 / LMG 22486) (Burkholderia cepacia (strain R1808)): Bcep1808_5385 (A4JPX8), Bcep1808_7604 (A4JW24)
- Carboxydothermus hydrogenoformans (strain ATCC BAA-161 / DSM 6008 / Z-2901): mhpF (Q3ACM1)
- Chloroflexus aggregans (strain MD-66 / DSM 9485): Cagg_2033 (B8GBV4)
- Chloroflexus aurantiacus (strain ATCC 29364 / DSM 637 / Y-400-fl): Chy400_1472 (B9LCM0)
- Chloroflexus aurantiacus (strain ATCC 29366 / DSM 635 / J-10-fl): Caur_1350 (A9W9U2)
- Comamonas testosteroni (Pseudomonas testosteroni): tesF (Q83VZ4), aphF (Q9RHN2), mhpF (Q9S153)
- Cupriavidus metallidurans (strain ATCC 43123 / DSM 2839 / NBRC 102507 / CH34) (Ralstonia metallidurans): Rmet_1320 (Q1LNS3), Rmet_5208 (Q1LCQ9)
- Cupriavidus necator (strain ATCC 17699 / DSM 428 / KCTC 22496 / NCIMB 10442 / H16 / Stanier 337) (Ralstonia eutropha): mhpF (Q0K3S6), H16_B0596 (Q0K3N1)
- Cupriavidus pinatubonensis (strain JMP 134 / LMG 1197) (Cupriavidus necator (strain JMP 134)): Reut_B5824 (Q46NW7)
- Cupriavidus taiwanensis (strain DSM 17343 / BCRC 17206 / CCUG 44338 / CIP 107171 / LMG 19424 / R1) (Ralstonia taiwanensis (strain LMG 19424)): mhpF (B2AIJ6)
- Dechloromonas aromatica (strain RCB): Daro_0906 (Q47HL9), Daro_1355 (Q47GC7), Daro_3239 (Q47B12), Daro_3783 (Q479G9), Daro_3807 (Q479E6)
- Desulfitobacterium hafniense (strain DSM 10664 / DCB-2): Dhaf_1244 (B8G186)
- Entamoeba histolytica (strain ATCC 30459 / HM-1:IMSS / ABRM): ADH2 (Q24803)
- Escherichia coli (strain 55989 / EAEC): mhpF (B7L507)
- Escherichia coli (strain ATCC 8739 / DSM 1576 / NBRC 3972 / NCIMB 8545 / WDCM 00012 / Crooks): mhpF (B1J0S8)
- Escherichia coli (strain K12 / MC4100 / BW2952): mhpF (C4ZTB5)
- Escherichia coli (strain K12): mhpF (P77580), adhE (P0A9Q7), eutE (P77445)
- Escherichia coli (strain SE11): mhpF (B6HZX7)
- Escherichia coli (strain SMS-3-5 / SECEC): mhpF (B1LIN6)
- Escherichia coli O139:H28 (strain E24377A / ETEC): mhpF (A7ZI98)
- Escherichia coli O157:H7: mhpF (Q8X5J9), adhE (P0A9Q8)
- Escherichia coli O157:H7 (strain EC4115 / EHEC): mhpF (B5Z2Q6)
- Escherichia coli O17:K52:H18 (strain UMN026 / ExPEC): mhpF (B7N8Q8)
- Escherichia coli O7:K1 (strain IAI39 / ExPEC): mhpF (B7NK04)
- Escherichia coli O8 (strain IAI1): mhpF (B7M2Z9)
- Escherichia coli O81 (strain ED1a): mhpF (B7MPB8)
- Escherichia coli O9:H4 (strain HS): mhpF (A7ZWZ8)
- Geobacillus genomosp. 3: nahO (Q764S1)
- Geobacillus stearothermophilus (Bacillus stearothermophilus): pheF (B0VXM6)
- Geobacillus thermodenitrificans (strain NG80-2): nbaJ (A4IT43)
- Klebsiella pneumoniae subsp. pneumoniae (strain ATCC 700721 / MGH 78578): mhpF (A6TAC5)
- Klebsiella variicola (strain 342) (Klebsiella pneumoniae): mhpF (B5XQJ3)
- Leptothrix cholodnii (strain ATCC 51168 / LMG 8142 / SP-6) (Leptothrix discophora (strain SP-6)): Lcho_3341 (B1Y2E6)
- Marinomonas sp. (strain MWYL1): Mmwyl1_3802 (A6W1X2)
- Metapseudomonas furukawaii (Pseudomonas furukawaii): salG (Q4F8I0), bphX2 (Q52039)
- Methylibium petroleiphilum (strain ATCC BAA-1232 / LMG 22953 / PM1): Mpe_A2267 (A2SI34), Mpe_A3322 (A2SL36)
- Methylocella silvestris (strain DSM 15510 / CIP 108128 / LMG 27833 / NCIMB 13906 / BL2): Msil_1478 (B8ESV1)
- Moorella thermoacetica (strain ATCC 39073 / JCM 9320): Moth_1776 (Q2RHL2)
- Mycobacterium avium (strain 104): MAV_0626 (A0QAG8)
- Mycobacterium bovis (strain ATCC BAA-935 / AF2122/97): hsaG (Q7TTR4)
- Mycobacterium bovis (strain BCG / Pasteur 1173P2): hsaG (A1KPM0)
- Mycobacterium bovis (strain BCG / Tokyo 172 / ATCC 35737 / TMC 1019): hsaG (C1AHZ3)
- Mycobacterium marinum (strain ATCC BAA-535 / M): mhpF (B2HGH0), MMAR_5022 (B2HI26)
- Mycobacterium sp. (strain JLS): Mjls_4223 (A3Q4B8), Mjls_5043 (A3Q6N0)
- Mycobacterium sp. (strain KMS): Mkms_4748 (A1UM81), Mkms_5834 (A1UQA0)
- Mycobacterium sp. (strain MCS): Mmcs_4660 (Q1B2X0), Mmcs_5437 (Q1B0P7)
- Mycobacterium tuberculosis (strain ATCC 25177 / H37Ra): hsaG (A5U8K9)
- Mycobacterium tuberculosis (strain ATCC 25618 / H37Rv): hsaG (P9WQH3)
- Mycobacterium tuberculosis (strain CDC 1551 / Oshkosh): hsaG (P9WQH2)
- Mycobacterium ulcerans (strain Agy99): mhpF (A0PR19), MUL_4096 (A0PUX3)
- Mycobacteroides abscessus (strain ATCC 19977 / DSM 44196 / CCUG 20993 / CIP 104536 / JCM 13569 / NCTC 13031 / TMC 1543 / L948) (Mycobacterium abscessus): MAB_0625 (B1MH39), MAB_4374 (B1MJT8)
- Mycolicibacterium gilvum (strain PYR-GCK) (Mycobacterium gilvum (strain PYR-GCK)): Mflv_1521 (A4T7U3)
- Mycolicibacterium paratuberculosis (strain ATCC BAA-968 / K-10) (Mycobacterium paratuberculosis): MAP_0532 (Q743Q9)
- Mycolicibacterium smegmatis (strain ATCC 700084 / mc(2)155) (Mycobacterium smegmatis): MSMEG_4149 (A0QZU1), mhpF (A0R4S7)
- Mycolicibacterium vanbaalenii (strain DSM 7251 / JCM 13017 / BCRC 16820 / KCTC 9966 / NRRL B-24157 / PYR-1) (Mycobacterium vanbaalenii): Mvan_4392 (A1TDB8), Mvan_5235 (A1TFQ6)
- Nocardia farcinica (strain IFM 10152): NFA_4660 (Q5Z2N3), NFA_30500 (Q5YV94), NFA_33190 (Q5YUH5)
- Nocardioides sp. (strain ATCC BAA-499 / JS614): Noca_1650 (A1SH78), Noca_2150 (A1SIM4)
- Novosphingobium aromaticivorans (Sphingomonas aromaticivorans): xylQ (O85978)
- Novosphingobium aromaticivorans (strain ATCC 700278 / DSM 12444 / CCUG 56034 / CIP 105152 / NBRC 16084 / F199): Saro_3688 (A4XF36), Saro_3853 (A4XDT7)
- Paraburkholderia phymatum (strain DSM 17167 / CIP 108236 / LMG 21445 / STM815) (Burkholderia phymatum): Bphy_3511 (B2JLM7), Bphy_4538 (B2JQV9)
- Paraburkholderia phytofirmans (strain DSM 17436 / LMG 22146 / PsJN) (Burkholderia phytofirmans): Bphyt_1467 (B2T2S1)
- Paraburkholderia xenovorans (strain LB400): Bxeno_A0903 (Q143P8), amnH (Q13VU2), Bxeno_B0694 (Q13QH7), bphJ (Q79AF6)
- Parafrankia sp. (strain EAN1pec): Franean1_2883 (A8LAA2), Franean1_4744 (A8LEP9)
- Pectobacterium atrosepticum (strain SCRI 1043 / ATCC BAA-672) (Erwinia carotovora subsp. atroseptica): mhpF (Q6D797)
- Pelotomaculum thermopropionicum (strain DSM 13744 / JCM 10971 / SI): mhpF (A5D522)
- Polaromonas naphthalenivorans (strain CJ2): Pnap_4143 (A1VUV2)
- Polaromonas sp. (strain JS666 / ATCC BAA-500): Bpro_5135 (Q120P0)
- Pseudoalteromonas translucida (strain TAC 125): mhpF (Q3IEN6)
- Pseudomonas fluorescens: nbaJ (Q83V30)
- Pseudomonas putida (Arthrobacter siderocapsulatus): cbzQ (Q49KG0)
- Pseudomonas putida (strain ATCC 700007 / DSM 6899 / JCM 31910 / BCRC 17059 / LMG 24140 / F1): Pput_2874 (A5W4E5), Pput_2889 (A5W4F9)
- Pseudomonas putida (strain W619): PputW619_1983 (B1J6Y6), PputW619_2008 (B1J6Y2)
- Pseudomonas sp: amnH (Q9KWS1)
- Pseudomonas sp. (strain CF600): dmpF (Q52060)
- Ralstonia nicotianae (strain ATCC BAA-1114 / GMI1000) (Ralstonia solanacearum): dmpF (Q8XRG0)
- Ralstonia pickettii (strain 12J): Rpic_4618 (B2UJF2)
- Rhizobium rhizogenes (strain K84 / ATCC BAA-868) (Agrobacterium radiobacter): Arad_7256 (B9JML7)
- Rhizorhabdus wittichii (strain DSM 6014 / CCUG 31198 / JCM 15750 / NBRC 105917 / EY 4224 / RW1) (Sphingomonas wittichii): Swit_1640 (A5V6T7), Swit_4924 (A5VGU5)
- Rhodococcus erythropolis (strain PR4 / NBRC 100887): RER_07400 (C0ZPX0), RER_57570 (C0ZU49)
- Rhodococcus jostii (strain RHA1): RHA1_ro00516 (Q0SJD4), RHA1_ro03866 (Q0S9X0), hsaG (Q0S816), RHA1_ro05800 (Q0S4F9), RHA1_ro08084 (Q0S005), hpdG (Q0RXC4), RHA1_ro10116 (Q0RWM7)
- Rhodococcus opacus (strain B4): cmtH (C1B7L1), ROP_37350 (C1B8H9), ROP_44490 (C1BAJ3), ROP_54060 (C1AVG3), ROP_58610 (C1AYB3), ROP_pROB02-02250 (C1BE29)
- Roseiflexus castenholzii (strain DSM 13941 / HLO8): Rcas_2411 (A7NLU3)
- Roseiflexus sp. (strain RS-1): RoseRS_2572 (A5UWE5)
- Salinispora arenicola (strain CNS-205): Sare_3901 (A8M1N1), Sare_4566 (A8M6W7)
- Salinispora tropica (strain ATCC BAA-916 / DSM 44818 / JCM 13857 / NBRC 105044 / CNB-440): Strop_3526 (A4XAK8)
- Salmonella typhimurium (strain LT2 / SGSC1412 / ATCC 700720): eutE (P41793)
- Shewanella halifaxensis (strain HAW-EB4): Shal_2089 (B0TTT0)
- Shewanella pealeana (strain ATCC 700345 / ANG-SQ1): Spea_2117 (A8H4F0)
- Shewanella woodyi (strain ATCC 51908 / MS32): Swoo_1391 (B1KJL0)
- Shigella sonnei (strain Ss046): mhpF (Q3Z555)
- Sphingobium yanoikuyae (Sphingomonas yanoikuyae): xylQ (A2TC44)
- Spirochaeta aurantia: Q0PHY0
- Streptomyces griseus subsp. griseus (strain JCM 4626 / CBS 651.72 / NBRC 13350 / KCC S-0626 / ISP 5235): SGR_565 (B1VRH6)
- Stutzerimonas stutzeri (Pseudomonas stutzeri): nahO (Q9ZI57)
- Thermomicrobium roseum (strain ATCC 27502 / DSM 5159 / P-2): trd_1393 (B9L2J1)
- Thermus thermophilus (strain ATCC 27634 / DSM 579 / HB8): TTHB247 (Q53WH9)
- Verminephrobacter eiseniae (strain EF01-2): Veis_2782 (A1WLL3)
- Xanthobacter versatilis: Xaut_0937 (A7IDU5)
